Caption: 13C-labeling patterns from metabolism of (A) [1-13C]glucose in neurons and astrocytes and (B) [1,2-13C]acetate in astrocytes. Black circles are 13C atoms, striped circles show the 13C-label obtained from metabolism via the PC pathway in astrocytes, white circles are 12C atoms. α-KG, α-ketogluratate; glu, glutamate; gln, glutamine (in astrocytes); PC, pyruvate carboxylase (in astrocytes only); PDH, pyruvate dehydrogenase; OAA, oxaloacetate; acetyl CoA, acetyl Coenzyme A; TCA, tricarboxylic acid.
Paper: Neuronal and astrocytic metabolism in a transgenic rat model of Alzheimer's disease. Linn Hege Nilsen, et al. J Cereb Blood Flow Metab. 2014 May;34(5):906-914. PMC4013773, Figure 2
Pathway figure: 13C-labeling patterns from metabolism of (A) [1-13C]glucose in neurons and astrocytes and (B) [1,2-13C]acetate in astrocytes
